Pex1 (MGI:MGI:1918632)
Organism: Mus musculus
Type: Gene Ontology causal activity model

Annotated activities:
- Pex1 acts causally upstream of or within microtubule-based peroxisome localization [sequence orthology: GO_REF:0000008]